Organism: Homo sapiens
Source: CollecTRI2
Regulator class: transcription cofactor
Content: signed links from curated resources and from text mining of abstracts (ExTRI2); counts in brackets are statements of an increase or a decrease

Activated targets (35):
- ABCB11 (ATP binding cassette subfamily B member 11): ExTRI2 (2 up, 0 down); PMID 21330447
- AR (androgen receptor): ExTRI2 (2 up, 0 down); PMID 14645241
- CEBPA (CCAAT enhancer binding protein alpha): ExTRI2; PMID 19047629
- CPLX2 (complexin 2): ExTRI2; PMID 18462265
- CREB1 (cAMP responsive element binding protein 1): ExTRI2; PMID 35258009
- CYP2C9 (cytochrome P450 family 2 subfamily C member 9): ExTRI2, TRRUST (6 up, 1 down); PMID 21292004, 18552123
- CYP3A4 (cytochrome P450 family 3 subfamily A member 4): ExTRI2, TRRUST (3 up, 0 down); PMID 21292004, 28546420
- CYP7A1 (cytochrome P450 family 7 subfamily A member 1): ExTRI2; PMID 17908797
- FOS (Fos proto-oncogene, AP-1 transcription factor subunit): ExTRI2, TRRUST (5 up, 0 down); PMID 19329434, 17536006
- FOXO1 (forkhead box O1): ExTRI2; PMID 18462265
- G6PC1 (glucose-6-phosphatase catalytic subunit 1): ExTRI2 (3 up, 0 down); PMID 35258009
- GREB1 (growth regulating estrogen receptor binding 1): ExTRI2, SIGNOR (5 up, 0 down); PMID 31744881
- HSF1 (heat shock transcription factor 1): TRRUST; PMID 14960326
- IGF2R (insulin like growth factor 2 receptor): ExTRI2; PMID 18462265
- IRS1 (insulin receptor substrate 1): ExTRI2; PMID 18462265
- IRS2 (insulin receptor substrate 2): ExTRI2; PMID 18462265
- JUN (Jun proto-oncogene, AP-1 transcription factor subunit): ExTRI2; PMID 17536006
- KCNC1 (potassium voltage-gated channel subfamily C member 1): ExTRI2; PMID 18462265
- MAFA (MAF bZIP transcription factor A): ExTRI2; PMID 26180087
- MAFB (MAF bZIP transcription factor B): ExTRI2; PMID 26180087
- MMP9 (matrix metallopeptidase 9): ExTRI2 (4 up, 0 down); PMID 32790097
- NAMPT (nicotinamide phosphoribosyltransferase): ExTRI2 (3 up, 0 down); PMID 28435063
- NLRP3 (NLR family pyrin domain containing 3): ExTRI2; PMID 38195836
- NR1I3 (nuclear receptor subfamily 1 group I member 3): ExTRI2 (4 up, 0 down); PMID 15764585
- NR4A1 (nuclear receptor subfamily 4 group A member 1): ExTRI2; PMID 11559707
- PCK1 (phosphoenolpyruvate carboxykinase 1): ExTRI2 (3 up, 0 down); PMID 35258009
- PPARD (peroxisome proliferator activated receptor delta): ExTRI2; PMID 25131203
- PPARG (peroxisome proliferator activated receptor gamma): ExTRI2 (3 up, 0 down); PMID 12368298, 12556486, 12446700, 11517327
- PRKDC (protein kinase, DNA-activated, catalytic subunit): ExTRI2 (2 up, 0 down); PMID 12519782
- RXRA (retinoid X receptor alpha): ExTRI2 (2 up, 0 down); PMID 12446700, 11517327
- SERPINE1 (serpin family E member 1): ExTRI2; PMID 18263591
- SLC10A1 (solute carrier family 10 member 1): ExTRI2; PMID 21330447
- SLC2A2 (solute carrier family 2 member 2): ExTRI2; PMID 18462265
- TFAP2A (transcription factor AP-2 alpha): ExTRI2; PMID 12754253
- TP53 (tumor protein p53): ExTRI2; PMID 17536006

Repressed targets (5):
- AREG (amphiregulin): ExTRI2; PMID 15161927, 35732465
- BTC (betacellulin): ExTRI2; PMID 15161927
- CSN2 (casein beta): ExTRI2; PMID 15161927
- ESR1 (estrogen receptor 1): ExTRI2 (1 up, 1 down); PMID 12039952, 23079602
- TNF (tumor necrosis factor): ExTRI2; PMID 15161927

Targets with no sign in the literature, given a positive sign by the database's default rules (4):
- DUT (deoxyuridine triphosphatase): ExTRI2; PMID 8910358
- ESRRB (estrogen related receptor beta): ExTRI2; PMID 11559707
- SRF (serum response factor): ExTRI2; PMID 10847592
- UGT1A1 (UDP glucuronosyltransferase family 1 member A1): ExTRI2; PMID 29025858

Regulator: NCOA6 (nuclear receptor coactivator 6)
